CCR10: innate immunity interactions
Curated in InnateDB. Organism: Homo sapiens.

- CCR10 interacts with CCL19 (physical association). competition binding, epithelial cell, embryonic kidney cell line, PMID 10706668
- CCR10 interacts with Ccl19 (physical association). competition binding, epithelial cell, embryonic kidney cell line, PMID 10706668